# PreQ1 regulon

Organism: Bacillus licheniformis DSM 13
Source: RegPrecise 3
Regulator type: RNA regulatory element
Size: 4 genes in 1 operons
Method: comparative genomics reconstruction; positions are relative to the first gene's start codon

Regulated operons:
Operon queC-queD-queE-queF
  Element: CGGGAGAGGTTCTAG... at -182 (score 46.2)
  queC (BLi01527): Queuosine Biosynthesis QueC ATPase
  queD (BLi01528): Queuosine biosynthesis QueD, PTPS-I
  queE (BLi01529): Queuosine Biosynthesis QueE Radical SAM
  queF (BLi01530): NADPH dependent preQ0 reductase

Biological process: Queuosine biosynthesis
Effector: Pre-queuosine1
Regulator family: RF00522
Regulog: PreQ1 - Bacillales
